YBX3 (Y-box binding protein 3)
Homo sapiens, PhosphoSitePlus regulatory sites

Protein type: RNA-binding; Transcription factor
UniProt: P16989

Modified sites with a known effect (1):
- S134 phosphorylation: NPRKYLRsVGDGETV | domain CSD | process: cell growth, induced | PMID 21368869
